Organism: Halobacterium salinarum (strain ATCC 700922 / JCM 11081 / NRC-1) (Halobacterium halobium)

Member: Flavin-dependent thymidylate synthase, gene thyX (VNG_1325C), UniProt Q9HQ52, EC 2.1.1.148
  dUMP + (6R)-5,10-methylene-5,6,7,8-tetrahydrofolate + NADPH + H(+) = dTMP + (6S)-5,6,7,8-tetrahydrofolate + NADP(+) [RHEA:29043]
  Cofactors: FAD
  Evidence for the pathway: by sequence model

Pathway: dTTP biosynthesis (pyrimidine metabolism) in Halobacterium salinarum (strain ATCC 700922 / JCM 11081 / NRC-1) (Halobacterium halobium).
